MNXR120531: aryl-alcohol dehydrogenase

Reaction: NADH + 3-hydroxy-4-methylbenzaldehyde + H(+) = 5-(hydroxymethyl)-2-methylphenol + NAD(+)
Mass and charge balanced.
Compounds:
- NADH (MNXM10; chebi:57945), C21H27N7O14P2, charge -2, SMILES NC(=O)C1=CN([C@@H]2O[C@H](COP(=O)([O-])OP(=O)([O-])OC[C@H]3O[C@@H](N4C=NC5=C4N=CN=C5N)[C@H](O)[C@@H]3O)[C@@H](O)[C@H]2O)C=CC1
- 3-hydroxy-4-methylbenzaldehyde (MNXM164231; metacycM:CPD-18278), C8H8O2, charge 0, SMILES CC1=CC=C(C=O)C=C1O
- H(+) (MNXM1; mnx:PROTON), H, charge 1, SMILES [H+]
- 5-(hydroxymethyl)-2-methylphenol (MNXM164336; metacycM:CPD-18276), C8H10O2, charge 0, SMILES CC1=CC=C(CO)C=C1O
- NAD(+) (MNXM8; chebi:57540), C21H26N7O14P2, charge -1, SMILES NC(=O)C1=CC=C[N+]([C@@H]2O[C@H](COP(=O)([O-])OP(=O)([O-])OC[C@H]3O[C@@H](N4C=NC5=C4N=CN=C5N)[C@H](O)[C@@H]3O)[C@@H](O)[C@H]2O)=C1
EC numbers: 1.1.1.90 (aryl-alcohol dehydrogenase)

The same reaction in each source database:
- MetaCyc RXN-16953: 5-(hydroxymethyl)-2-methylphenol + NAD+ => 3-hydroxy-4-methylbenzaldehyde + H+ + NADH
- ModelSEED rxn47804: NAD + 5-(hydroxymethyl)-2-methylphenol = NADH + H+ + 3-hydroxy-4-methylbenzaldehyde
